ASAH1, N-acylsphingosine amidohydrolase (acid ceramidase) 1 (Homo sapiens)
============================================================

Lipid-related gene in the LIPID MAPS Proteome Database (LMP002014). Gene ID 427. UniProt Q53H01.

Synonyms: AC; ACDase; ASAH; PHP; PHP32; SMAPME
Map Location: 8p22
Summary: This gene encodes a heterodimeric protein consisting of a nonglycosylated alpha subunit and a glycosylated beta subunit that is cleaved to the mature enzyme posttranslationally. The encoded protein catalyzes the synthesis and degradation of ceramide into sphingosine and fatty acid. Mutations in this gene have been associated with a lysosomal storage disorder known as Farber disease. Multiple transcript variants encoding several distinct isoforms have been identified for this gene. [provided by RefSeq, Jul 2008]
KEGG pathways: Lysosome
BioCyc pathways: sphingosine and sphingosine-1-phosphate metabolism
GO function: hydrolase activity, acting on carbon-nitrogen (but not peptide) bonds, in linear amides (IEA)
GO process: lipid metabolic process (IEA)
GO component: lysosome (IEA)
Domains: Acid ceramidase, N-terminal; Acid_ceramidase-like; Choloylglycine hydrolase/NAAA C-terminal; Choloylglycine hydrolase/Peptidase C59 family